# beta/gamma crystallin domain-containing protein
KEGG ortholog K25509
Symbol: CRYBG

Functional classification
KEGG Orthology (KO) > Brite Hierarchies > Protein families: signaling and cellular processes > Cytoskeleton proteins
Cytoskeleton proteins > Eukaryotic cytoskeleton proteins > Actin filaments / Microfilaments > Actin-binding proteins > Others

Genes in model organisms
Homo sapiens (human): CRYBG3, CRYBG1, CRYBG2
Mus musculus (house mouse): Crybg1, Crybg3, Crybg2
Rattus norvegicus (rat): Crybg3, Crybg2, Crybg1
Danio rerio (zebrafish): 101882057, crybg1a, crybg2

Cross-references
CAZy: CBM13

References
Ray ME et al. AIM1, a novel non-lens member of the betagamma-crystallin superfamily, is associated with the control of tumorigenicity in human malignant melanoma. Proc Natl Acad Sci U S A 94:3229-34 (1997) PMID:9096375
Zhou W et al. Absent in melanoma 1-like (AIM1L) serves as a novel candidate for overall survival in hepatocellular carcinoma. Bioengineered 12:2750-2762 (2021) doi:10.1080/21655979.2021.1939636
Burgers PP et al. A systematic evaluation of protein kinase A-A-kinase anchoring protein interaction motifs. Biochemistry 54:11-21 (2015) doi:10.1021/bi500721a
